(4R,5R)-4,5-Dihydroxycyclohexa-1(6),2-diene-1-carboxylate
KEGG compound C20710
Also called: (3R,4R)-3,4-Dihydroxycyclohexa-1,5-diene-1-carboxylate; DCDC

## Properties
- Formula: C7H8O4
- Exact mass: 156.0423
- Mol weight: 156.14

## Reactions
- Chorismate + H2O <=> (4R,5R)-4,5-Dihydroxycyclohexa-1(6),2-diene-1-carboxylate + Pyruvate (R10583, EC 3.3.2.13)

## Pathways
- Phenylalanine, tyrosine and tryptophan biosynthesis (map00400)

## Cross-references
- PubChem: 254741179
